Organism: Brucella melitensis biotype 2 (strain ATCC 23457)

Sub-pathway: succinate from succinyl-CoA (ligase route)
Step 1 of 1: Succinate--CoA ligase [ADP-forming] subunit beta, gene sucC (BMEA_A1983), UniProt C0RFH1, EC 6.2.1.5
  succinyl-CoA + ADP + phosphate => succinate + ATP + CoA [RHEA:17661]
  succinyl-CoA + GDP + phosphate => GTP + succinate + CoA [RHEA:22120]
  Cofactors: Mg(2+)
  Function: Succinyl-CoA synthetase functions in the citric acid cycle (TCA), coupling the hydrolysis of succinyl-CoA to the synthesis of either ATP or GTP and thus represents the only step of substrate-level phosphorylation in the TCA. The beta subunit provides nucleotide specificity of the enzyme and binds the substrate succinate, while the binding sites for coenzyme A and phosphate are found in the alpha subunit.
  Evidence for the pathway: by sequence model

Pathway: tricarboxylic acid cycle (carbohydrate metabolism) in Brucella melitensis biotype 2 (strain ATCC 23457).
